Integrative Metabolic Signatures for Hepatic Radiation Injury
Integrative Metabolic Signatures for Hepatic Radiation Injury. Irwin Jack Kurland, et al. PLoS One. 2015;10(6):e0124795. PMC4457483, F10

The pentose phosphate pathway generates NADPH, ribose 5-phosphate, and intermediates of the glycolytic pathway. The NADPH is utilized for reductive pathways, such as fatty acid biosynthesis and the glutathione defense system against injury by reactive oxygen species. Ribose 5-phosphate provides the sugar for nucleotide synthesis. Increased levels of pentose phosphate intermediates may indicate altered glucose and/or nucleotide metabolism.
